Candidate Homo sapiens genes, from OCR of the figure and alias matching: PDK1, PTEN, TSC2, TSC1, TBC1D7, RHEB, TFEB, PPARA, MTOR, DEPTOR

Caption: Schematic representation of the TSC1/2-mTOR signaling pathway
Paper: TSC2-mutated perivascular epithelioid cell tumor with partial response to mTOR inhibition: a case report and literature review. Xiaopeng Suo, et al. Discov Oncol. 2025 Dec;16(NA). PMC12311069, F3
Pathway figure: TSC2-mutated perivascular epithelioid cell tumor with partial response to mTOR inhibition: a case report and literature review
